EC 1.14.14.194: ecgonone synthase

Reaction catalysed:
- (S)-4-(1-methylpyrrolidin-2-yl)-3-oxobutanoate + reduced [NADPH--hemoprotein reductase] + O2 = (+)-ecgonone + oxidized [NADPH--hemoprotein reductase] + 2 H2O + H(+)
Other names: CYP81AN15; CYP82M3
Comments:
- A cytochrome P450 (heme thiolate) enzyme that has been isolated from the plants Atropa belladonna, Erythroxylum novogranatense and Anisodus acutangulus.
- It participates in biosynthesis of assorted tropane alkaloids.
Class: Oxidoreductases (EC 1.-.-.-) > Acting on paired donors, with incorporation or reduction of molecular oxygen. The oxygen incorporated need not be derived from O2 (EC 1.14.-.-) > With reduced flavin or flavoprotein as one donor, and incorporation of one atom of oxygen (EC 1.14.14.-)
Rhea reactions: (S)-4-(1-methylpyrrolidin-2-yl)-3-oxobutanoate + reduced [NADPH--hemoprotein reductase] + O2 = (+)-ecgonone + oxidized [NADPH--hemoprotein reductase] + 2 H2O + H(+) (RHEA:85255)
Cofactors recorded on its proteins: heme (4)
Pathways recorded on its proteins:
- Alkaloid biosynthesis; tropane alkaloid biosynthesis (4)

Swiss-Prot proteins (4 in 4 organisms):
- Atropa belladonna (Belladonna) (Deadly nightshade): CYP82M3 (A0A3G4RHY7)
- Datura stramonium (Jimsonweed) (Common thornapple): CYP82M3 (A0A9Y1E1K8)
- Erythroxylum coca (Coca plant): CYP81AN15 (A0A9E9NIU8)
- Erythroxylum novogranatense (Peruvian coca) (Erythroxylum coca var. novogranatense): CYP81AN15 (A0A9E8M4C5)
